Npr2 mouse PMID:31220449
Organism: Mus musculus
Type: Gene Ontology causal activity model

Activities:
1. activity of Npr2 [mutant phenotype: PMID 32901096]
   part of: white fat cell differentiation [PMID 32901096]

2. activity of Npr2 [mutant phenotype: PMID 32901096]
   part of: digestive tract development [PMID 32901096]

3. activity of Npr2 [mutant phenotype: PMID 32901096]
   part of: blood circulation [PMID 32901096]

4. activity of Npr2 [mutant phenotype: PMID 32901096]
   part of: lymph vessel development [PMID 32901096]

5. activity of Npr2 [mutant phenotype: PMID 32901096]
   part of: smooth muscle tissue development [PMID 32901096]

6. activity of Npr2 [mutant phenotype: PMID 32901096]
   part of: nerve development [PMID 32901096]

7. activity of Npr2 [mutant phenotype: PMID 32901096]
   part of: blood vessel development [PMID 32901096]

Gene products: Npr2